Organism: Mus musculus
Source: miRTarBase
Content: experimentally tested microRNA to target interactions; genes are those of the organism named

Weak evidence from HITS-CLIP聽, PMID 24038734 (30):
- Evi2a (ecotropic viral integration site 2a)
- Med28 (mediator complex subunit 28)
- Ptp4a2 (protein tyrosine phosphatase 4a2)
- Bnc2 (basonuclin zinc finger protein 2)
- Cops7b (COP9 signalosome subunit 7B)
- Nfat5 (nuclear factor of activated T cells 5)
- Kif5c (kinesin family member 5C)
- Epg5 (ectopic P-granules 5 autophagy tethering factor)
- Cacul1 (CDK2 associated, cullin domain 1)
- Prkx (protein kinase, X-linked)
- Syt2 (synaptotagmin II)
- Akap11 (A kinase anchor protein 11)
- Bach1 (BTB and CNC homology 1, basic leucine zipper transcription factor 1)
- Serbp1 (serpine1 mRNA binding protein 1)
- Sgip1 (SH3-domain GRB2-like (endophilin) interacting protein 1)
- Muc15 (mucin 15)
- Zxda (zinc finger, X-linked, duplicated A)
- Mobp (myelin-associated oligodendrocytic basic protein)
- Fasl (Fas ligand)
- Tnfrsf21 (tumor necrosis factor receptor superfamily, member 21)
- Asah2 (N-acylsphingosine amidohydrolase 2)
- Phka1 (phosphorylase kinase alpha 1)
- Unc5b (unc-5 netrin receptor B)
- Glcci1 (glucocorticoid induced transcript 1)
- Il1rapl1 (interleukin 1 receptor accessory protein-like 1)
- Ankle1 (ankyrin repeat and LEM domain containing 1)
- Rexo2 (RNA exonuclease 2)
- Donson (downstream neighbor of SON)
- Mcts1 (malignant T cell amplified sequence 1)
- Mrrf (mitochondrial ribosome recycling factor)

microRNA: hsa-miR-362-3p
